# Transferred to
EC 3.4.12.10
